H1-5
Organism: Homo sapiens

Complexes listed under this subunit:
H1-5, L3MBTL1 [PDB; PDB:2rhi]
HT_SC_Cluster221: TOX, H1-0, H1-4, H1-5, H1-3, H1-2, H1-6, H1-1, H1-8, H1-10 [Compleat]